STX1A
Organism: Homo sapiens
Protein name: Syntaxin-1A

Ligands in cell-cell communication lists:
1. TXLNA (Alpha-taxilin): listed by Cellinker (via LIANA), ICELLNET (via LIANA), ICELLNET v2, LIANA consensus; Cytokine; PMID 12558796
2. LGI3 (Leucine-rich repeat LGI family member 3): listed by LIANA consensus, NicheNet v2, connectomeDB2020; secreted ligand; PMID 18760330
3. SYT1 (Synaptotagmin-1): listed by NicheNet v2